A KEGG ortholog group

Functional classification:
KEGG Orthology (KO) > Brite Hierarchies > Protein families: genetic information processing > Transcription machinery
KEGG Orthology (KO) > Brite Hierarchies > Protein families: genetic information processing > Chromosome and associated proteins
Transcription machinery > Eukaryotic type > RNA polymerase II system > Coactivators > RSC complex
Chromosome and associated proteins > Eukaryotic type > Chromatin remodeling factors > RSC complex

This ortholog is chromatin structure-remodeling complex subunit RSC6.
KEGG ortholog K11760
Symbol: RSC6

Genes in model organisms:
Saccharomyces cerevisiae (budding yeast): RSC6

References:
Saha A et al. Chromatin remodeling by RSC involves ATP-dependent DNA translocation. Genes Dev 16:2120-34 (2002) doi:10.1101/gad.995002
